MNXR206157: reaction in the MetaNetX namespace

Reaction: 2 nitric oxide + 2 L-citrulline + H(+) + NADP(+) + 2 H2O = 2 N(omega)-hydroxy-L-arginine + 2 O2 + NADPH
Mass and charge balanced.

The same reaction in each source database:
- VMH NWHARGOX: Nicotinamide adenine dinucleotide phosphate - reduced + 2 O2 + 2 N-(omega)-Hydroxyarginine => h + 2 Water + Nicotinamide adenine dinucleotide phosphate + 2 L-citrulline + 2 Nitric oxide
- VMH r0024: 2 O2 + Nicotinamide adenine dinucleotide phosphate - reduced + 2 N-(omega)-Hydroxyarginine => 2 Water + h + Nicotinamide adenine dinucleotide phosphate + 2 L-citrulline + 2 Nitric oxide
